Reaction: O2 + 5-Thioglucose <-> H2O2 + 2-Keto-5-thioglucose (SABIO-RK)

Trametes ochracea: pyranose oxidase (EC 1.1.3.10), p2o (Q7ZA32). Source: Purification and characterization of pyranose oxidase from the white rot fungus Trametes multicolor (PMID 11472941).
  5-Thioglucose + O2 => H2O2 + 2-Keto-5-thioglucose; tissue mycelium; rate law Michaelis-Menten; recombinant; pH 6.5, 30 °C; Km(5-Thioglucose) 0.0039 M, Vmax 4.833e-05 mol s^-1 g^-1, kcat/Km(5-Thioglucose) 3300 M^-1 s^-1, kcat 13 s^-1